Participants:
- (2E)-geranyl diphosphate [geranyl diphosphate(3−)]: CHEBI:58057; formula C10H17O7P2, charge -3; SMILES CC(C)=CCC/C(C)=C/COP(=O)([O-])OP(=O)([O-])[O-]
- isoterpinolene: CHEBI:88840; formula C10H16, charge 0; SMILES CC(C)=C1C=CC(C)CC1
- diphosphate [diphosphate(3−)]: CHEBI:33019; formula HO7P2, charge -3; SMILES O=P([O-])([O-])OP(=O)([O-])O
Reaction SMILES (left to right): CC(C)=CCC/C(C)=C/COP(=O)([O-])OP(=O)([O-])[O-]>>CC(C)=C1C=CC(C)CC1.O=P([O-])([O-])OP(=O)([O-])O
Status: approved, chemically balanced.

Enzymes curated in Swiss-Prot (1 proteins, 1 organisms):
- Cannabis sativa (Hemp) (Marijuana): TPS2FN, (+)-alpha-pinene synthase TPS2FN (A0A1V0QSH2; physiological direction left-to-right; experimental; PMID:28355238)

Literature: PMID:28355238

These participants make up RHEA:80395: (2E)-geranyl diphosphate = isoterpinolene + diphosphate
